Ligand: Tigit
Organism: Mus musculus
Protein name: T-cell immunoreceptor with Ig and ITIM domains

Receptors in cell-cell communication lists:
Pvr: listed by ConnectomeDB2025, NicheNet v1; predicted; PMID 19011627, 19815499
Cd226 (CD226 antigen): listed by NicheNet v1; predicted
Nectin2 (Nectin-2): listed by NicheNet v1; predicted
Nectin3 (Nectin-3): listed by NicheNet v1; predicted
Nectin4 (Nectin-4): listed by NicheNet v1; predicted